Tryptophan biosynthesis in Acetobacter pomorum
Subsystem of Ankrah2021 - Genome scale metabolic model of Drosophila gut microbe Acetobacter pomorum (BioModels MODEL2002040003), a genome-scale metabolic model of Acetobacter pomorum. It holds 8 reactions and 8 genes.

1. Anthranilate synthase 2, EC 4.1.3.27
   chorismate + Ammonium → Anthranilate + H2O + H+ + Pyruvate  (cytoplasm)
   Genes: (ApDm4_0593 and ApDm4_0594) or ApDm4_1544

2. Anthranilate phosphoribosyltransferase, EC 2.4.2.18
   Anthranilate + 5-Phospho-alpha-D-ribose 1-diphosphate → Diphosphate + N-(5-Phospho-D-ribosyl)anthranilate  (cytoplasm)
   Genes: ApDm4_0594

3. Phosphoribosylanthranilate isomerase (irreversible), EC 5.3.1.24
   N-(5-Phospho-D-ribosyl)anthranilate → 1-(2-Carboxyphenylamino)-1-deoxy-D-ribulose 5-phosphate  (cytoplasm)
   Genes: ApDm4_2131

4. Indole-3-glycerol-phosphate synthase, EC 4.1.1.48
   1-(2-Carboxyphenylamino)-1-deoxy-D-ribulose 5-phosphate + H+ → C-(3-Indolyl)-glycerol 3-phosphate + CO2 + H2O  (cytoplasm)
   Genes: ApDm4_0595

5. Tryptophan synthase (indoleglycerol phosphate), EC 4.2.1.20
   C-(3-Indolyl)-glycerol 3-phosphate + L-Serine → Glyceraldehyde 3-phosphate + H2O + L-Tryptophan  (cytoplasm)
   Genes: (ApDm4_0507 and ApDm4_0508) or ApDm4_1075

6. TRPS3r, EC 4.2.1.20
   C-(3-Indolyl)-glycerol 3-phosphate ⇌ Glyceraldehyde 3-phosphate + Indole  (cytoplasm)
   Genes: (ApDm4_0507 and ApDm4_0508) or ApDm4_1075

7. Tryptophan synthase (indole), EC 4.2.1.20
   Indole + L-Serine → H2O + L-Tryptophan  (cytoplasm)
   Genes: (ApDm4_0507 and ApDm4_0508) or ApDm4_1075

8. Anthranilate synthase, EC 4.1.3.27
   chorismate + L-Glutamine → Anthranilate + L-Glutamate + H+ + Pyruvate  (cytoplasm)
   Genes: (ApDm4_0593 and ApDm4_0594) or ApDm4_1544

Genes: ApDm4_0593, ApDm4_0594, ApDm4_1544, ApDm4_2131, ApDm4_0595, ApDm4_0507, ApDm4_0508, ApDm4_1075